Pathway figure: VEGF (vascular endothelial growth factor) in chronic subdural hematoma (cSDH) formation and anti-VEGF inhibitory pathways
Paper: Impact of Antivascular Endothelial Growth Factor Therapy in Chronic Subdural Hematoma Patients: A Propensity-Matched Multi-Institutional Cohort Study. Matias Costa, et al. Stroke Vasc Interv Neurol. 2026 Jan;6(1). PMC12771978, F1
Possible Homo sapiens genes, matched automatically to the figure's text: VEGFA, VEGFB, VEGFC, VEGFD, PGF, SDSL, PIK3CA, PIK3CB, PIK3CD, PIK3CG, PIK3R3, PIK3R4, PIK3R5, PIK3R6, PIK3R1, PIK3R2, AKT1, PTK2B, AKT2, AKT3, KRAS, HRAS, NRAS, ZHX2, ARAF, BRAF, RAF1, MAP2K7, MAP2K1, MAP2K2, EPHB2, MAPK1, MAPK3

Caption: Mechanism of VEGF (vascular endothelial growth factor) in chronic subdural hematoma (cSDH) formation and anti-VEGF inhibitory pathways. Illustrates VEGF’s role in cSDH formation, highlighting key pathways influenced by VEGF signaling. Anti-VEGF agents’ inhibitory effects are shown along the pathway, demonstrating their role in disrupting the VEGF-mediated processes contributing to cSDH development. Created with biorender.com
